# catechol O-methyltransferase
EC 2.1.1.6
Class: Transferases > Transferring one-carbon groups > Methyltransferases
Systematic name: S-adenosyl-L-methionine:catechol O-methyltransferase
Also called: COMT I; COMT II; S-COMT (soluble form of catechol-O-methyltransferase); MB-COMT (membrane-bound form of catechol-O-methyltransferase); catechol methyltransferase; catecholamine O-methyltransferase

[Reaction]
* S-adenosyl-L-methionine + a catechol = S-adenosyl-L-homocysteine + a guaiacol

[Reactions in KEGG]
* S-Adenosyl-L-methionine + Catechol <=> S-Adenosyl-L-homocysteine + o-Methoxyphenol (R00827)
* S-Adenosyl-L-methionine + L-Noradrenaline <=> S-Adenosyl-L-homocysteine + L-Normetanephrine (R02534)
* S-Adenosyl-L-methionine + L-Adrenaline <=> S-Adenosyl-L-homocysteine + L-Metanephrine (R02920)
* S-Adenosyl-L-methionine + 3,4-Dihydroxyphenylacetate <=> S-Adenosyl-L-homocysteine + Homovanillate (R03304)
* S-Adenosyl-L-methionine + Dopamine <=> S-Adenosyl-L-homocysteine + 3-Methoxytyramine (R04301)
* 2-Hydroxyestrone + S-Adenosyl-L-methionine <=> 2-Methoxyestrone + S-Adenosyl-L-homocysteine (R04762)
* 2-Hydroxyestradiol + S-Adenosyl-L-methionine <=> 2-Methoxy-17beta-estradiol + S-Adenosyl-L-homocysteine (R04764)
* S-Adenosyl-L-methionine + 3,4-Dihydroxyphenylethyleneglycol <=> S-Adenosyl-L-homocysteine + 3-Methoxy-4-hydroxyphenylethyleneglycol (R04881)
* S-Adenosyl-L-methionine + 3,4-Dihydroxymandelate <=> S-Adenosyl-L-homocysteine + 3-Methoxy-4-hydroxymandelate (R04887)
* S-Adenosyl-L-methionine + Catechol <=> S-Adenosyl-L-homocysteine + Guaiacol (R07330)

[Substrates]
* S-adenosyl-L-methionine; catechol

[Products]
* S-adenosyl-L-homocysteine; guaiacol

[Pathways]
* Steroid hormone biosynthesis (map00140)
* Tyrosine metabolism (map00350)
* Betalain biosynthesis (map00965)
* Metabolic pathways (map01100)

[Comment]
* The mammalian enzyme acts more rapidly on catecholamines such as adrenaline or noradrenaline than on catechols.

[Orthologs]
* catechol O-methyltransferase (COMT, TOMT, K00545): human TOMT, COMT, LRTOMT

[History]
* EC 2.1.1.6 created 1965

[References]
* AXELROD J and TOMCHICK R. Enzymatic O-methylation of epinephrine and other catechols. J Biol Chem 233:702-5 (1958) PMID:13575440
* Gulliver PA and Tipton KF. The purification and properties of pig brain catechol-o-methyltransferase. J Neurochem 32:1525-9 (1979) PMID:438821
* Huh MM and Friedhoff AJ. Multiple molecular forms of catechol-O-methyltransferase. Evidence for two distinct forms, and their purification and physical characterization. J Biol Chem 254:299-308 (1979) PMID:762061
